toluene degradation II (aerobic) (via 4-methylcatechol) (MetaCyc pathway; reactions matched in BKMS-react)

1. (S)-4-hydroxy-2-oxohexanoate = propanal + pyruvate
   enzyme: 4-hydroxy-2-oxohexanoate aldolase (EC 4.1.3.43)
   note: natural substrates
   ids: MetaCyc RXN-12735; BRENDA BR50714
2. (S)-4-hydroxy-2-oxohexanoate = (2Z)-2-hydroxyhexa-2,5-dienoate + H2O
   enzyme: 2-oxopent-4-enoate hydratase (EC 4.2.1.80) [Escherichia coli K-12 mhpD]
   note: natural substrates
   ids: MetaCyc RXN-20764
3. toluene + NADH + H+ + O2 = 4-methylphenol + NAD+ + H2O
   enzyme: toluene 4-monooxygenase (EC 1.14.13.236)
   note: natural substrates
   ids: KEGG R05666; MetaCyc TOLUENE-4-MONOOXYGENASE-RXN; BRENDA BR52031
4. 4-methylcatechol + O2 = 2-hydroxy-5-methyl-6-oxohexa-2,4-dienoate
   enzyme: catechol 2,3-dioxygenase (EC 1.13.11.2) [Bacillus subtilis subsp. subtilis str. 168 catE]
   note: natural substrates
   ids: MetaCyc RXN-11219; BRENDA BS422609
5. (2Z,4E)-2-hydroxy-5-methyl-6-oxohexa-2,4-dienoate + H2O = (2Z)-2-hydroxyhexa-2,5-dienoate + formate + H+
   enzyme: 2-hydroxy-6-oxohepta-2,4-dienoate hydrolase (EC 3.7.1.25)
   note: natural substrates
   ids: MetaCyc RXN-20763
6. 4-methylphenol + NADH + H+ + O2 = 1,2-dihydroxy-4-methylbenzene + NAD+ + H2O
   enzyme: toluene 4-monooxygenase (EC 1.14.13.236); phenol 2-monooxygenase (NADPH) (EC 1.14.13.7); naphthalene 1,2-dioxygenase (EC 1.14.12.12)
   note: natural substrates
   ids: MetaCyc M-CRESOL-METHYLCATECHOL-RXN; BRENDA BS375901
Gene names in square brackets are Swiss-Prot proteins with that EC number.